A drug

Properties
  Formula: C16H19ClN2
  Exact mass: 274.1237
  Mol weight: 274.79

Efficacy
  Antiallergic, H1 receptor antagonist

Targets
  HRH1

Pathways of the targets
  Neuroactive ligand-receptor interaction (hsa04080)
  Inflammatory mediator regulation of TRP channels (hsa04750)

Class
  Anti-allergic agent
  DG01557  Histamine receptor antagonist
  DG01482  Histamine receptor H1 antagonist

This drug is Chlorphenamine (INN).
KEGG drug D07398
Also called: Chlorpheniramine; Clofeniramina (TN)

Classification
  Anatomical Therapeutic Chemical (ATC) classification > R RESPIRATORY SYSTEM > R06 ANTIHISTAMINES FOR SYSTEMIC USE > R06A ANTIHISTAMINES FOR SYSTEMIC USE > R06AB Substituted alkylamines > R06AB04 Chlorphenamine
  Classification of Japanese OTC drugs > Agents for integumentary system > 57 Analgesic, antipruritic, astringent, and anti-inflammatory remedies (incl. gel patches)
  Risk category of Japanese OTC drugs > Second-class OTC drugs > Inorganic and organic chemicals > Chlorphenamine
  Risk category of Japanese OTC drugs > Third-class OTC drugs > Inorganic and organic chemicals > Chlorphenamine
  Drug groups > Anti-allergic agent > DG01557  Histamine receptor antagonist > DG01482  Histamine receptor H1 antagonist > DG01099  Chlorphenamine
  Target-based classification of drugs > G Protein-coupled receptors > Rhodopsin family > Histamine > HRH1

Comment
  Same as: C06905
  ATC code: R06AB04
  Chemical structure group: DG01099
  Product (DG01099): D00665<JP>
  Product (mixture): D11075<US>

Cross-references
  CAS: 132-22-9
  PubChem: 51091734
  LigandBox: D07398
  NIKKAJI: J5.570K
